Target: STMN3
Organism: Homo sapiens
Identifier: Q9NZ72
Protein name: Stathmin-3

Regulation collected from pathway and interaction resources:
CDK5 (Cyclin-dependent kinase 5) acts on STMN3 [PhosphoSite, SIGNOR, iPTMnet; PMID 22577147]
GSK3A (Glycogen synthase kinase-3 alpha) activates STMN3 [PhosphoSite, SIGNOR, iPTMnet; PMID 22577147]
GSK3B (Glycogen synthase kinase-3 beta) activates STMN3 [PhosphoSite, SIGNOR; PMID 22577147]
MAPK1 (Mitogen-activated protein kinase 1) acts on STMN3 [PhosphoSite, SIGNOR, iPTMnet; PMID 22577147]
Signalling regulators without a cited paper, each acts on STMN3: MAPK8 [PhosphoSite]
Phosphorylation at Ser60 by GSK3B [PhosphoSite, SIGNOR; PMID 22577147]; GSK3A [PhosphoSite, SIGNOR; PMID 22577147]; MAPK8 [PhosphoSite]
Phosphorylation at Ser68 by CDK5 [PhosphoSite, SIGNOR; PMID 22577147]; MAPK1 [PhosphoSite, SIGNOR; PMID 22577147]
Phosphorylation at Ser73 by CDK5 [PhosphoSite, SIGNOR; PMID 22577147]
Binding partners, no direction known: SPCS2 [HPRD, SPIKE; PMID 16169070]; TRPC5 [Lit-BM-17, TRIP; PMID 12858178]

Intercellular roles and location: intracellular